Chromones
Homo sapiens, Comparative Toxicogenomics Database, MeSH D002867

Chromones results in increased activity of protein:
- CALR (PMID 20188080)

Chromones analog results in increased expression of protein modified form:
- MAPK9 (PMID 22583868)

Interactions in context:
- [Chromones analog binds to cuprous chloride] which binds to AKT1 protein (PMID 16789737)
- [Chromones analog binds to cuprous chloride] which results in decreased activity of AKT1 protein (PMID 16789737)
- N-(oxo-5,6-dihydrophenanthridin-2-yl)-N,N-dimethylacetamide hydrochloride inhibits the reaction [Chromones analog results in increased expression of MAPK9 protein modified form] (PMID 22583868)

Effects on cell and tissue processes:
- Chromones analog results in decreased activation of protein kinase B activity, in Hep G2 Cells (PMID 22583868)
- N-(oxo-5,6-dihydrophenanthridin-2-yl)-N,N-dimethylacetamide hydrochloride promotes the reaction [Chromones analog results in decreased activation of protein kinase B activity], in Hep G2 Cells (PMID 22583868)
- Chromones analog results in increased negative regulation of cell migration, in Hep G2 Cells (PMID 22583868)
- 2-(4-morpholinyl)-8-phenyl-4H-1-benzopyran-4-one inhibits the reaction [Chromones analog results in increased negative regulation of cell population proliferation], in Hep G2 Cells (PMID 22583868)
- 5233705 compound inhibits the reaction [Chromones analog results in increased negative regulation of cell population proliferation], in Hep G2 Cells (PMID 22583868)
- Chromones analog results in increased negative regulation of cell population proliferation, in Hep G2 Cells (PMID 22583868)
- N-(oxo-5,6-dihydrophenanthridin-2-yl)-N,N-dimethylacetamide hydrochloride inhibits the reaction [Chromones analog results in increased negative regulation of cell population proliferation], in Hep G2 Cells (PMID 22583868)
- pyrazolanthrone inhibits the reaction [Chromones analog results in increased negative regulation of cell population proliferation], in Hep G2 Cells (PMID 22583868)
- Resveratrol inhibits the reaction [Chromones analog results in increased negative regulation of cell population proliferation], in Hep G2 Cells (PMID 22583868)
- Chromones analog results in increased negative regulation of mitotic cell cycle, in Hep G2 Cells (PMID 22583868)
- Chromones analog results in increased positive regulation of apoptotic process, in Hep G2 Cells (PMID 22583868)
- Chromones analog results in increased positive regulation of mitochondrial depolarization, in Hep G2 Cells (PMID 22583868)
- Chromones analog results in increased positive regulation of necrotic cell death, in Hep G2 Cells (PMID 22583868)
- Acetylcysteine inhibits the reaction [Chromones analog results in increased positive regulation of reactive oxygen species biosynthetic process], in Hep G2 Cells (PMID 22583868)
- Chromones analog results in increased positive regulation of reactive oxygen species biosynthetic process, in Hep G2 Cells (PMID 22583868)
- N-(oxo-5,6-dihydrophenanthridin-2-yl)-N,N-dimethylacetamide hydrochloride inhibits the reaction [Chromones analog results in increased positive regulation of reactive oxygen species biosynthetic process], in Hep G2 Cells (PMID 22583868)
